Pathway figure: Regulation of Body Fat in C. elegans
Paper: Regulation of Body Fat in C. elegans. Supriya Srinivasan. Annu Rev Physiol. ;77:161-178. PMC4766980, Figure 4
Possible Caenorhabditis elegans genes, matched automatically to the figure's text: mod-1, ser-6, nhr-76, tbh-1

Caption: The described neural circuit for fat loss functions as a positive regulatory loop in which octopamine/adrenaline-like signaling acts as a permissive cue to maintain serotonin production and function. Serotonin production in the ADF chemosensory neurons activates the serotonergic chloride channel MOD-1 in the URX body cavity neurons to elicit fat loss. Serotonin signaling relays a neuroendocrine instructive signal from the nervous system to the distal intestine via unknown neuroendocrine effectors.
